MNXR103055: Pantothenate sodium symporter II

Reaction: (R)-pantothenate (MNXM1371612) [side 1] + H(+) (MNXM1) [side 1] + 2 Na(+) (MNXM27) [side 1] + ADP (MNXM40333) [side 1] + phosphate (MNXM9) [side 1] = (R)-pantothenate (MNXM1371612) [side 2] + 2 Na(+) (MNXM27) [side 2] + ATP (MNXM3) [side 1] + H2O (WATER) [side 1]
Mass and charge balanced. Transport between compartments.

The same reaction in each source database:
- BiGG PNTOt5 (Pantothenate sodium symporter II): ADP C10H12N5O10P2 [cytosol] + H+ [cytosol] + 2 Sodium [cytosol] + Phosphate [cytosol] + (R)-Pantothenate [cytosol] = ATP C10H12N5O13P3 [cytosol] + H2O H2O [cytosol] + 2 Sodium [extracellular] + (R)-Pantothenate [extracellular]
- VMH PNTOt5le: Water [cytosol] + ATP [cytosol] + 2 Sodium [extracellular] + (R)-Pantothenate [extracellular] => h [cytosol] + ADP [cytosol] + hydrogenphosphate [cytosol] + 2 Sodium [cytosol] + (R)-Pantothenate [cytosol]
